OR51B5: pathway-derived functional interactions
Reactome functional interaction network. Organism: Homo sapiens.

OR51B5 is functionally linked, without direction, to [same complex, shared input] GNAL, GNB1, GNG13.